A human gene variant entry

Variations
* mutations; OmimVar: 138322

Networks
* Glutathione biosynthesis (nt06026)
* Ferroptosis (nt06525)

Diseases
* Spondylometaphyseal dysplasia, Sedaghatian type (H01825)

This variant is GPX4 mutation.
KEGG variant 2879v1, Homo sapiens
Type: Loss of function
Gene: GPX4  glutathione peroxidase 4

References
* Smith AC et al. Mutations in the enzyme glutathione peroxidase 4 cause Sedaghatian-type spondylometaphyseal dysplasia. J Med Genet 51:470-4 (2014) doi:10.1136/jmedgenet-2013-102218
* Seibt TM et al. Role of GPX4 in ferroptosis and its pharmacological implication. Free Radic Biol Med 133:144-152 (2019) doi:10.1016/j.freeradbiomed.2018.09.014
